Complex: Aip-Hsp90-Ahr complex
Species: Mus musculus
Database: CORUM
Description: The authors suggest that AIP influences ligand receptivity and/or nuclear targeting of AhR.
Functions: regulation of RNA biosynthetic process; regulation of transcription, DNA-templated; intracellular protein transport; protein targeting; protein transport; cytoplasm
Purification: two hybrid;  coimmunoprecipitation
Reference: PMID 9083006

Subunits (3):
- Ahr (aryl-hydrocarbon receptor): Aryl hydrocarbon receptor
- Aip (aryl-hydrocarbon receptor-interacting protein): AH receptor-interacting protein 
- Hsp90ab1 (heat shock protein 90 alpha (cytosolic), class B member 1): Heat shock protein HSP 90-beta
